myo-inositol degradation I (MetaCyc pathway; reactions matched in BKMS-react)

1. 3-oxopropanoate + CoA + NAD+ = acetyl-CoA + CO2 + NADH + H+
   enzyme: malonate-semialdehyde dehydrogenase (acetylating) (EC 1.2.1.18); methylmalonate-semialdehyde dehydrogenase (CoA-acylating) (EC 1.2.1.27) [Homo sapiens ALDH6A1; Mus musculus Aldh6a1; Arabidopsis thaliana ALDH6B2; Bacillus subtilis subsp. subtilis str. 168 iolA]
   note: NADP+ (ec 1.2.1.18, see R00706); natural substrates
   ids: KEGG R00705; MetaCyc RXN-2902,RXN-9958_WOP; SABIO-RK 1081; BRENDA BR29389_WOP
2. 5-dehydro-2-deoxy-D-gluconate 6-phosphate = glycerone phosphate + malonate semialdehyde
   enzyme: 5-dehydro-2-deoxyphosphogluconate aldolase (EC 4.1.2.29) [Bacillus subtilis subsp. subtilis str. 168 iolJ]
   note: Ref: 1. Microbiology(1994) vol.140 2289-2298   Ref: 2. J Biol Chem. (1971) 246(18):5662-75; natural substrates
   ids: KEGG R05378; MetaCyc 4.1.2.29-RXN; BRENDA BR361
3. myo-inositol + NAD+ = 2,4,6/3,5-pentahydroxycyclohexanone + NADH + H+
   enzyme: apiose 1-reductase (EC 1.1.1.114); inositol 2-dehydrogenase (EC 1.1.1.18) [Bacillus subtilis subsp. subtilis str. 168 iolG]
   note: natural substrates
   ids: KEGG R01183; MetaCyc MYO-INOSITOL-2-DEHYDROGENASE-RXN; SABIO-RK 1420; BRENDA BR36703,BS187060
4. 3D-3,5/4-trihydroxycyclohexa-1,2-dione + H2O = 5-deoxy-D-glucuronate
   enzyme: 3D-(3,5/4)-trihydroxycyclohexane-1,2-dione acylhydrolase (ring-opening) (EC 3.7.1.22) [Bacillus subtilis subsp. subtilis str. 168 iolD]
   note: natural substrates
   ids: KEGG R08603; MetaCyc RXN-14149; BRENDA BR50997
5. 2,4,6/3,5-Pentahydroxycyclohexanone = 3,5/4-trihydroxycyclohexa-1,2-dione + H2O
   enzyme: myo-inosose-2 dehydratase (EC 4.2.1.44) [Bacillus subtilis subsp. subtilis str. 168 iolE]; no enzyme assigned
   note: genes:iolE; natural substrates
   ids: KEGG R02782,R05659; MetaCyc MYO-INOSOSE-2-DEHYDRATASE-RXN; BRENDA BR423,BS1987
6. 5-deoxy-D-glucuronate = 5-dehydro-2-deoxy-D-gluconate
   enzyme: 5-deoxy-glucuronate isomerase (EC 5.3.1.30) [Bacillus subtilis subsp. subtilis str. 168 iolB]
   note: natural substrates
   ids: KEGG R08503; MetaCyc RXN-14150; BRENDA BR51006
7. ATP + 5-dehydro-2-deoxy-D-gluconate = ADP + 6-phospho-5-dehydro-2-deoxy-D-gluconate
   enzyme: 5-dehydro-2-deoxygluconokinase (EC 2.7.1.92) [Bacillus subtilis subsp. subtilis str. 168 iolC]
   note: genes: iolC; natural substrates
   ids: KEGG R05661; MetaCyc 5-DEHYDRO-2-DEOXYGLUCONOKINASE-RXN; BRENDA BR47816
Gene names in square brackets are Swiss-Prot proteins with that EC number.